Caption: An overview of the ERQC/ERAD system. Two Glc residues on the N-glycan of a nascent polypeptide are rapidly trimmed by GI and GII right after being transferred from the Dol-PP-linker. The resulting monoglucosylated N-glycans bind the two ER lectins CNX and CRT chaperone-assisted folding. The removal of this last Glc by GII releases a mature polypeptide from CNX/CRT. A correctly folded protein can leave the ER while an incompletely/mis-folded glycoprotein is recognized by UGGT (known as EBS1 in Arabidopsis) that adds back a Glc residue to the A branch, permitting its reassociation with CNX/CRT. A glycoprotein that fails to gain its native structure within a certain time window is removed from the folding cycle via sequential trimming of the two terminal α1,2 Man residues of the B and C branch by MNS1 (an ER-localized α1,2-Mannosidase, known as MNS3 in Arabidopsis) and Htm1/EDEM. A terminally misfolded glycoprotein with α1,6 Man-exposed glycan is selected to enter the ERAD pathway.
Paper: Endoplasmic reticulum-mediated protein quality control in Arabidopsis. Yidan Liu, et al. Front Plant Sci. 2014;5:162. PMC4012192, F2
Pathway figure: An overview of the ERQC/ERAD system
